Coptisine
KEGG compound C16938

## Properties
* Formula: C19H14NO4
* Exact mass: 320.0923
* Mol weight: 320.32

## Cross-references
* PubChem: 96023427
* KNApSAcK: C00024668
* PDB-CCD: KPT[PDBj]
* NIKKAJI: J8.657F
